Relations of Homo sapiens TBL3 in Comparative Toxicogenomics Database, through Pathway Commons

TBL3 is affected by 4,4'-sulfonyldiphenol [PMID 31945527]; Arsenic [PMID 25304211]; Selenium [PMID 19244175]; acrolein [PMID 32699268]; acrylamide [PMID 32763439]; aflatoxin B1 [PMID 30157460]; alpha-pinene [PMID 32699268]; bisphenol A [PMID 31601247, 37567409]; cisplatin [PMID 27594783]; clozapine [PMID 34122009]; cobalt dichloride [PMID 19376846]; copper(II) sulfate [PMID 19549813]; cyclosporin A [PMID 25562108]; ethyl methanesulfonate [PMID 23649840]; formaldehyde [PMID 23649840]; ivermectin [PMID 32959892]; methyl methanesulfonate [PMID 23649840]; ozone [PMID 32699268, 35430440]; paracetamol [PMID 21420995, 33387578]; ribonucleotide; sodium arsenite [PMID 34032870]; sunitinib [PMID 31533062]; valproic acid [PMID 29154799]; volatile organic compound [PMID 32699268].